Pathway figure: Rewiring strategies for boosting photocurrent outputs from cyanobacteria on electrodes
Paper: Living Photoanodes
for Solar-Driven Water Oxidation. Rachel M. Egan, et al. Chem Rev. 2026 Feb 23;126(5). PMC12983203, F5

Caption: Rewiring strategies for boosting photocurrent outputs from cyanobacteria on electrodes. (a) Genetic modification of cyanobacteria. In this example, the expression of EET machinery, outer membrane cytochrome S (OmcS), from highly exoelectrogenic microorganisms creates a new pathway for electron export. (b) Intelligent electrode design includes state-of-the-art inverse opal indium tin oxide (IO-ITO) and micropillar ITO electrodes which improve cell loading and light management. (c) Diffusional mediators directly extract photosynthetic electrons from the PETC and deliver them to the electrode. (d) Polymeric mediators form a conductive bridge to improve charge transfer efficiency at the cell–electrode interface
